# EVX2
Organism: Homo sapiens
Identifier: Q03828
Protein name: Homeobox even-skipped homolog protein 2

Regulation collected from pathway and interaction resources:
- EZH2 (Histone-lysine N-methyltransferase EZH2) induces transcription of EVX2 [IntAct; PMID 25417162]

Intercellular roles and location: intracellular